MNXR151698: Tetradecanoyl-CoA:glycylpeptide N-tetradecanoyltransferase

Reaction: tetradecanoyl-CoA + Glycylpeptide = CoA + N-Tetradecanoylglycylpeptide
Not balanced or not checked.
Compounds:
- tetradecanoyl-CoA (MNXM1104283; chebi:57385), C35H58N7O17P3S, charge -4, SMILES CCCCCCCCCCCCCC(=O)SCCNC(=O)CCNC(=O)[C@H](O)C(C)(C)COP(=O)([O-])OP(=O)([O-])OC[C@H]1O[C@@H](N2C=NC3=C2N=CN=C3N)[C@H](O)[C@@H]1OP(=O)([O-])[O-]
- Glycylpeptide (MNXM729763; seedM:cpd12002), C4H7N2O3*, charge 0, SMILES [*]C(NC(=O)C[NH3+])C(=O)[O-]
- CoA (MNXM727276; chebi:57287), C21H32N7O16P3S, charge -4, SMILES CC(C)(COP(=O)([O-])OP(=O)([O-])OC[C@H]1O[C@@H](N2C=NC3=C2N=CN=C3N)[C@H](O)[C@@H]1OP(=O)([O-])[O-])[C@@H](O)C(=O)NCCC(=O)NCCS
- N-Tetradecanoylglycylpeptide (MNXM739031; seedM:cpd12415), C18H32N2O4*, charge -1, SMILES [*]C(NC(=O)C(N)C(=O)CCCCCCCCCCCCC)C(=O)[O-]
EC numbers: 2.3.1.97 (glycylpeptide N-tetradecanoyltransferase)

The same reaction in each source database:
- ModelSEED rxn06549 (Tetradecanoyl-CoA:glycylpeptide N-tetradecanoyltransferase; Glycylpeptide N-tetradecanoyltransferase; R03992; glycylpeptide N-tetradecanoyltransferase; myristoyl-CoA-protein N-myristoyltransferase; myristoyl-coenzyme A:protein N-myristoyl transferase; myristoylating enzymes; peptide N-myristoyltransferase; protein N-myristoyltransferase; tetradecanoyl-CoA:glycylpeptide N-tetradecanoyltransferase): Myristoyl-CoA + Glycylpeptide = CoA + H+ + N-Tetradecanoylglycylpeptide
- ModelSEED rxn37915 (2.3.1.97-RXN.n; Glycylpeptide N-tetradecanoyltransferase; Tetradecanoyl-CoA:glycylpeptide N-tetradecanoyltransferase; glycylpeptide N-tetradecanoyltransferase; myristoyl-CoA-protein N-myristoyltransferase; myristoyl-coenzyme A:protein N-myristoyl transferase; myristoylating enzymes; peptide N-myristoyltransferase; protein N-myristoyltransferase; tetradecanoyl-CoA:glycylpeptide N-tetradecanoyltransferase): Myristoyl-CoA + Glycylpeptide = CoA + H+ + N-Tetradecanoylglycylpeptide
